Pathway figure: Cyclosporin A: A Repurposable Drug in the Treatment of COVID-19?
Paper: Cyclosporin A: A Repurposable Drug in the Treatment of COVID-19?. Christian A. Devaux, et al. Front Med (Lausanne). 2021;8:663708. PMC8450353, F7
Possible Homo sapiens genes, matched automatically to the figure's text: IL6, TMPRSS2, PDK1, ADAM17, MAPKAPK2, TNF, TLR3, MYD88, ACE2

Caption: Schematic representation of Ang II/AT1R-induced inflammatory pathway with cytokine release. During infection with SARS-CoV-2, the virus binds ACE2 reducing the ACE2 transcription and inhibiting the capacity of ACE2 to mediate the cleavage of angiotensin II (Ang II) into angiotensin 1–7. The accumulation of Ang II triggers signals through its receptor AT1R inducing ROS production. ROS triggers the secretion of CyPA that acts as a stress factor activating the ERK1/2 kinase and overproduction of ROS through a positive feedback loop. ROS-sensitive 3-phosphoinositide-dependent protein kinase (PDK1) activation that contributes to phosphorylation and activation of Akt. A parallel pathway involves the NOX-dependent generation of ROS that activates the p38 MAP kinase (p38MAPK) which recruits MAPKAPK2 leading to AkT phosphorylation on a second amino acid position leading to full activation of the p38 MAPK–Akt complex, the activation of IKKαβ inducing the release of IkB from the IκB–NF-κB complexes, nuclear translocation of NF-κB, and the production of cytokines including TNF-α and soluble IL-6 receptor (sIL-6R) via disintegrin and metalloprotease 17 (ADAM17) followed by the activation of the IL-6 amplifier (IL-6 AMP) which, by feedback regulation, activates both the NF-κB and STAT3 transcription factors and the production of IL-6. SARS-CoV-2 itself activates NF-κB via the TLR3 receptor. Ang II, angiotensin II; AT1R, angiotensin II type 1 receptor; ROS, reactive oxygen species; NOX, NADPH oxidase; IKK, IkB kinase; CyPA, cyclophilin A; TLR3, Toll-like receptor 3; NF-κB, nuclear factor κB.
